Biomarkers in early detection of gastric cancer
Potential biomarkers in early detection of gastric cancer. Supreet Kaur, et al. Front Pharmacol. 2025;16(NA). PMC12615421, F6

Lipid metabolic programming pathway in gastric cancer

Text mining of the figure suggests these Homo sapiens genes: LDLR, CD36, HMGCR, SOAT1, CPT2
